MNXR119033: octanoyl-ACP:CoA transferase

Reaction: octanoyl-CoA (MNXM1093479) + a soluble [acyl-carrier protein] (MNXM740695) = CoA (MNXM727276) + O-(S-octanoylpantetheine-4'-phosphoryl)-L-serine residue (MNXM728539)
Mass and charge balanced.
EC numbers: 2.8.3

The same reaction in each source database:
- MetaCyc RXN-14954 (octanoyl-ACP:CoA transferase): coenzyme A + an octanoyl-[acp] <=> a soluble [acyl-carrier protein] + octanoyl-CoA
